Reaction: Arachidonate + Oxygen + NADPH + H+ <=> 8,9-EET + NADP+ + H2O
KEGG reaction R07051

[Equation]
Arachidonate + Oxygen + NADPH + H+ <=> 8,9-EET + NADP+ + H2O

[Compounds]
- H2O (C00001, H2O)
- NADPH (C00005, C21H30N7O17P3)
- NADP+ (C00006, C21H29N7O17P3)
- Oxygen (C00007, O2)
- H+ (C00080, H)
- Arachidonate (C00219, C20H32O2)
- 8,9-EET (C14769, C20H32O3)

[Substrate-product pairs]
- NADPH / NADP+ (RC00001)
- Arachidonate / 8,9-EET (RC01711)

[Pathways]
- Arachidonic acid metabolism (map00590)
- Metabolic pathways (map01100)

[Enzymes]
- unspecific monooxygenase (EC 1.14.14.1)
- (EC 1.14.14.-)

[Orthologs]
- cytochrome P450 family 2 subfamily B (CYP2B, K07412): human CYP2B6
- cytochrome P450 family 2 subfamily C (CYP2C, K07413): human CYP2C19, CYP2C8, CYP2C9, CYP2C18
- cytochrome P450 family 2 subfamily J (CYP2J, K07418): human CYP2J2
- cytochrome P450 family 2 subfamily B6 (CYP2B6, K17709): human CYP2B6
- cytochrome P450 family 2 subfamily C9 (CYP2C9, K17719): human CYP2C9

[Comment]
- CYP2C9/10/11/23/34/40, CYP2B, CYP2J2/4

[References]
- Knights KM et al. Renal drug metabolism in humans: the potential for drug-endobiotic interactions involving cytochrome P450 (CYP) and UDP-glucuronosyltransferase (UGT). Br J Clin Pharmacol 76:587-602 (2013) PMID:23362865
- Fleming I. Cytochrome p450 and vascular homeostasis. Circ Res 89:753-62 (2001) PMID:11679404
- Tsao CC et al. CYP2C40, a unique arachidonic acid 16-hydroxylase, is the major CYP2C in murine intestinal tract. Mol Pharmacol 58:279-87 (2000) PMID:10908295
